Protein: Myo3a (myosin IIIA)
Species: Mus musculus
Database: PhosphoSitePlus regulatory sites
Protein type: Actin-binding; EC 2.7.11.1; KINASE; Kinase, protein; Motor; Protein kinase, STE; Protein kinase, Ser/Thr (non-receptor)
UniProt: Q8K3H5

Modified sites with a known effect (4):
- S177 phosphorylation: GVSAQLSsTRHRLNT | domain Pkinase | function: enzymatic activity, induced | PMID 21895655
- T184 phosphorylation: STRHRLNtSVGTPFW | domain Pkinase | function: enzymatic activity, induced | PMID 21895655
- S313 phosphorylation: DIHQCLGsTEKARHE | function: enzymatic activity, induced | PMID 21895655
- S332 phosphorylation: KKGNLNRsLISSLKD | function: enzymatic activity, induced | PMID 21895655
